Reaction catalysed:
- 4-nitrophenyl-3-ketovalidamine = 5D-(5/6)-5-C-(hydroxymethyl)-2,6-dihydroxycyclohex-2-en-1-one + 4-nitroaniline
Rhea reactions: 4-nitrophenyl-3-ketovalidamine = 5D-(5/6)-5-C-(hydroxymethyl)-2,6-dihydroxycyclohex-2-en-1-one + 4-nitroaniline (RHEA:22768)

This is EC 4.3.3.1, 3-ketovalidoxylamine C-N-lyase.
Class: Lyases (EC 4.-.-.-) > Carbon-nitrogen lyases (EC 4.3.-.-) > Amine-lyases (EC 4.3.3.-)
Comments:
- Eliminates 4-nitroaniline from 4-nitrophenyl-3-ketovalidamine or 4-nitrophenol from 4-nitrophenyl-alpha-D-3-dehydroglucoside.
- Involved in the degradation of the fungicide validamycin A by Flavobacterium saccharophilum.
